TFCP2 (transcription factor CP2)
Homo sapiens, HTRIdb

Content: experimentally verified transcription factor binding to human genes, grouped by technique and paper

Chromatin Immunoprecipitation, PMID 16648487 (1):
- NFE2 (nuclear factor, erythroid 2)

Chromatin Immunoprecipitation, PMID 19340300 (1):
CDKN2A

Electrophoretic Mobility Shift Assay, PMID 20796026 (1):
TF
